Causal activity model. Organism: Mus musculus.

1. activity of Frmpd1 [PMID 36180221]
   is causally upstream of or within step 2 (protein transport) [PMID 36180221]
2. protein transport
   occurs in: rod bipolar cell [PMID 36180221]
3. activity of Frmpd1 [PMID 36180221]
   is causally upstream of or within step 4 (cell-cell signaling) [PMID 36180221]
4. cell-cell signaling
   happens during: response to light intensity [PMID 36180221]
   occurs in: rod bipolar cell [PMID 36180221]
5. activity of Gpsm2 [PMID 36180221]
   is causally upstream of or within step 6 (cell-cell signaling) [PMID 36180221]
6. cell-cell signaling
   happens during: response to light intensity [PMID 36180221]
   occurs in: rod bipolar cell [PMID 36180221]
7. activity of Frmpd1 [PMID 36180221]
   is causally upstream of or within chemical synaptic transmission [PMID 36180221]
8. protein binding, enabled by Gpsm2 [PMID 36180221]
9. protein binding, enabled by Frmpd1 [PMID 36180221]

Gene products: Frmpd1, Gpsm2

Model: Frmpd1 mouse PMID:36180221